Organism: Homo sapiens

Steps in order:

(1) Pol II mediated transcription of microRNA genes
Inputs: miRNA gene
Outputs: pri-microRNA
Takes place in: nucleoplasm
Catalysed by: RNA Polymerase II holoenzyme complex (generic), DNA-directed RNA polymerase activity (EC 2.7.7.6)
Transcription of miRNA genes. Most miRNAs are transcribed by RNA polymerase II. The miRNAs may be autonomous transcription units or they may be located in other transcripts, including locations within introns and other untranslated regions. Of the polymerase II transcribed miRNAs, about 60% are located in introns of protein coding genes, 12 % are in introns of non-coding RNAs, 18% are in exons of non-coding RNAs, and 10% uncertain.
A second class of miRNA genes are associated with Alu and other repetitive elements and are cotranscribed with these elements by RNA polymerase III. There are currently only a few proven examples of polymerase III transcribed miRNAs.
Where:
  RNA Polymerase II holoenzyme complex (generic) = complex of POLR2J, POLR2G, POLR2H, POLR2E, POLR2L, POLR2B, POLR2K, POLR2I, POLR2D, POLR2A, POLR2C, POLR2F
Evidence (PubMed): 15525708, 15372072, 17099701, 17057362, 15364901
Followed by: step 2

(2) Microprocessor complex cleaves pri-miRNA to pre-miRNA
Inputs: pri-microRNA
Outputs: pre-microRNA with 3' overhang
Takes place in: nucleoplasm
Catalysed by: DGCR8:Drosha, ribonuclease III activity (EC 3.1.26.3)
Nuclear processing by Drosha Microprocessor complex. The primary-microRNA (pri-miRNA) is recognized by the Microprocessor complex (Drosha:DGCR8) and both strands of the pri-miRNA are cleaved by Drosha near the free 5' and 3' ends of the pri-miRNA, that is, at the ends distal from the internal loop. The product is a double-stranded RNA having 2 nucleotides protruding at the 3' end and having an internal loop.
Where:
  DGCR8:Drosha = complex of DGCR8, DROSHA
Evidence (PubMed): 14508493, 25326327, 15574589, 15531877, 15531879
Followed by: step 3

(3) Exportin-5 recognizes 3' overhang of pre-miRNA
Inputs: pre-microRNA with 3' overhang + Ran:GTP:Exportin-5
Outputs: pre-miRNA:RAN:GTP:Exportin-5
Takes place in: nucleoplasm
Catalysed by: Ran:GTP:Exportin-5, RNA binding (active unit: XPO5)
Exportin-5 binds pre-microRNAs having 2-nucleotide overhangs at the 3' end. Binding is independent of sequence and depends on GTP.
Where:
  Ran:GTP:Exportin-5 = complex of Ran-GTP, XPO5
  Ran-GTP = complex of RAN, GTP
  pre-miRNA:RAN:GTP:Exportin-5 = complex of Ran-GTP, XPO5, pre-microRNA with 3' overhang
Evidence (PubMed): 14631048, 14681208, 14730017
Followed by: step 4

(4) Exportin complex translocates pre-miRNA to cytosol
Inputs: pre-miRNA:RAN:GTP:Exportin-5 [nucleoplasm]
Outputs: pre-microRNA [cytosol] + Pi [cytosol] + RAN:GDP:Exportin-5 [cytosol]
Catalysed by: pre-miRNA:RAN:GTP:Exportin-5 [nucleoplasm], RNA transmembrane transporter activity
Nuclear Export by Exportin-5. The pre-microRNA is bound by the Exportin-5:RanGTP complex in the nucleus and the complex is translocated through the nuclear pore into the cytoplasm. In the process GTP is hydrolyzed to GDP.
Where:
  RAN:GDP:Exportin-5 = complex of RAN:GDP, XPO5
  RAN:GDP = complex of RAN, GDP
Evidence (PubMed): 14631048, 14681208, 14730017
Followed by: step 8, step 5

(5) Dicer cleaves pre-miRNA to yield duplex miRNA
Inputs: TARBP2,PRKRA RLC + pre-microRNA
Outputs: TARBP2,PRKRA RLC:duplex miRNA
Takes place in: cytosol
Catalysed by: TARBP2,PRKRA RLC, ribonuclease III activity (active unit: DICER1) (EC 3.1.26.3)
Pre-miRNA binds the RISC loading complex (RLC), a complex containing DICER1, AGO2, and TARBP2 (TRBP). Alternative loading complexes contain AGO1, AGO3, or AGO4 rather than AGO2 and PRKRA (PACT) rather than TARBP2. The pre-miRNA substrate has an internal loop and a protruding 3' end created by cleavage by DROSHA:DGCR8. The DICER1:TARBP2 subcomplex or DICER1:PRKRA subcomplex recognizes this structure and the DICER1 component cleaves the pre-miRNA near the loop. The product is a double-stranded RNA of 21-25 nucleotides having 2-nucleotide protrusions at each 3' end. The products have 5' phosphates and 3' hydroxyl groups. Diffusion activity of TARBP2 and PRKRA along duplex RNA may enhance processing by DICER1.
Where:
  TARBP2,PRKRA RLC = any of PACT:DICER1:AGO1,2,3,4, RISC loading complex
  PACT:DICER1:AGO1,2,3,4 = complex of DICER1, Argonaute, PRKRA
  Argonaute = any of AGO2, AGO1, AGO3, AGO4
  RISC loading complex = complex of DICER1, Argonaute, TARBP2
  TARBP2,PRKRA RLC:duplex miRNA = any of PACT:DICER1:AGO1,2,3,4:duplex miRNA, RISC loading complex:duplex miRNA
  PACT:DICER1:AGO1,2,3,4:duplex miRNA = complex of duplex miRNA, PACT:DICER1:AGO1,2,3,4
  RISC loading complex:duplex miRNA = complex of duplex miRNA, RISC loading complex
Evidence (PubMed): 16424907, 23661684, 12411505, 17452327, 22163034, 23511973, 23624860, 14528307, 11201747, 15973356, 16357216, 16142218, 18178619, 12411504, 23251028, 11641272, 11452083, 23063653
Followed by: step 6
Leads on, in another pathway, to: Nonendonucleolytic RISC binds exactly matching target RNAs

(6) Duplex miRNA is loaded into Argonaute
Inputs: TARBP2,PRKRA RLC:duplex miRNA
Outputs: TARBP2,PRKRA:DICER1:Pre-RISC (miRNA)
Takes place in: cytosol
The duplex miRNA (designated miRNA-miRNA*) is reoriented on DICER1 after cleavage and then transferred from DICER1 to an Argonaute protein (AGO2 or, by inference, AGO1, AGO3, or AGO4) within the RISC loading complex. Particular Argonaute proteins do not appear to have significantly different populations of miRNAs, however Argonaute identity can affect the resulting length of the miRNA.
Where:
  TARBP2,PRKRA:DICER1:Pre-RISC (miRNA) = any of PRKRA:DICER1:Pre-RISC (miRNA), TARBP2:DICER1:Pre-RISC (miRNA)
  PRKRA:DICER1:Pre-RISC (miRNA) = complex of DICER1, PRKRA, pre-RISC (miRNA)
  pre-RISC (miRNA) = any of AGO2:duplex miRNA, AGO1:duplex miRNA, AGO3:duplex miRNA, AGO4:duplex miRNA
  AGO2:duplex miRNA = complex of duplex miRNA, AGO2
  AGO1:duplex miRNA = complex of duplex miRNA, AGO1
  AGO3:duplex miRNA = complex of duplex miRNA, AGO3
  AGO4:duplex miRNA = complex of AGO4, duplex miRNA
  TARBP2:DICER1:Pre-RISC (miRNA) = complex of DICER1, TARBP2, pre-RISC (miRNA)
Evidence (PubMed): 15973356, 16357216, 21726814, 18178619, 16142218, 23661684, 22106413, 19966796, 22844086, 23511973, 25793518
Followed by: step 7

(7) Removal of miRNA passenger strand
Inputs: TARBP2,PRKRA:DICER1:Pre-RISC (miRNA)
Outputs: TARBP2,PRKRA:DICER1:RISC (miRNA)
Takes place in: cytosol
A short double-stranded RNA is passed from DICER1 to an Argonaute protein and rendered single-stranded by removal and loss of the passenger strand. All Argonautes (AGO1 (EIF2C1), AGO2 (EIF2C2), AGO3 (EIF2C3), AGO4 (EIF2C4)) can remove the passenger strand without cleaving it and most miRNAs are processed in this way. AGO2 (EIF2C2) can cleave the passenger strand of a subset of miRNAs that have no mismatches in the central region (Shin et al. 2008).
RNA helicase A associated with the RISC loading complex can facilitate removal of the passenger strand.
The mechanism that selects which strand is retained as the guide RNA is not well understood in humans. Overhanging nucleotides and strength of base-pairing at each end of the input duplex are observed to influence strand selection.
In cultured cells Argonaute proteins loaded with miRNAs or siRNAs are predominantly located in association with TARBP2 or PRKRA at the cytosolic face of the rough endoplasmic reticulum. In adult non-dividing cells most Argonaute-bound miRNAs are located in low molecular weight complexes but shift to larger complexes containing GW182 in response to phosphoinositide-3-kinase/mTOR signaling.
Where:
  TARBP2,PRKRA:DICER1:RISC (miRNA) = any of PRKRA:DICER1:RISC (miRNA), TARBP2:DICER1:RISC (miRNA)
  PRKRA:DICER1:RISC (miRNA) = complex of DICER1, PRKRA, RISC (miRNA)
  RISC (miRNA) = any of AGO2:miRNA, AGO1:miRNA, AGO3:miRNA, AGO4:miRNA
  AGO2:miRNA = complex of AGO2, miRNA
  AGO1:miRNA = complex of miRNA, AGO1
  AGO3:miRNA = complex of AGO3, miRNA
  AGO4:miRNA = complex of AGO4, miRNA
  TARBP2:DICER1:RISC (miRNA) = complex of DICER1, TARBP2, RISC (miRNA)
Evidence (PubMed): 18842624, 19401777, 17932509, 23531496, 23661684, 23511973, 18782830, 25568082, 15284456, 16357216, 18178619, 18728384, 19966796, 17531811, 16271386
Leads on, in another pathway, to: Importin-8 binds AGO2:miRNA; TNRC6A binds AGO2:miRNA; RISC binds inexactly matching target RNAs

(8) BCDIN3D dimethylates 5' phosphate of pre-miR-145
Inputs: 2 SAM + pre-miR-145,23b
Outputs: dimethyl-5'-phospho-pre-miR-145,23b + 2 SAH
Takes place in: cytosol
Catalysed by: BCDIN3D, O-methyltransferase activity (EC 2.1.1)
BCDIN3D transfers a methyl group from S-adenosylcysteine to the each of the 2 hydroxyl groups of the 5' phosphate of pre-miR-145 and pre-miR-23b (Xhemalce et al. 2012). The methylation eliminates the negative charges on the phosphate and thereby interferes with the recognition of pre-miRNAs by Dicer, inhibiting production of mature miR-145.
Where:
  SAM = S-adenosyl-L-methionine zwitterion
  pre-miR-145,23b = any of pre-miR-145 (MIR145), pre-miR-23b (MIR23B)
  dimethyl-5'-phospho-pre-miR-145,23b = any of dimethyl-5'-phospho-pre-miR-145 (MIR145), dimethyl-5'-phospho-pre-miR-23b (MIR23B)
  SAH = S-adenosyl-L-homocysteine zwitterion
Evidence (PubMed): 23063121

Genes (26): AGO1, AGO2, AGO3, AGO4, BCDIN3D, DGCR8, DICER1, DROSHA, MIR145, MIR23B, POLR2A, POLR2B, POLR2C, POLR2D, POLR2E, POLR2F, POLR2G, POLR2H, POLR2I, POLR2J, POLR2K, POLR2L, PRKRA, RAN, TARBP2, XPO5

These steps make up the pathway: MicroRNA (miRNA) biogenesis
Reactome R-HSA-203927; GO: miRNA metabolic process (GO:0010586)

Parent pathway: Gene Silencing by RNA

Biogenesis of microRNAs (miRNAs) can be summarized in five steps (reviewed in Ketting 2011, Nowotny and Yang 2009, Kim et al. 2009, Chua et al. 2009, Hannon and He 2004):
1. Transcription. miRNA transcripts may come from autonomously transcribed genes, they may be contained in cotranscripts with other genes, or they may be located in introns of host genes. Most miRNAs are transcribed by RNA polymerase II, however a few miRNAs originate as RNA polymerase III cotranscripts with neighboring repetitive elements. The initial transcript, termed a primary microRNA (pri-miRNA), contains an imperfectly double-stranded region within a hairpin loop. Longer sequences extend from the 5' and 3' ends of the hairpin and may also contain double-stranded regions.
2. Cleavage by DROSHA. The 5' and 3' ends of the pri-miRNA are removed during endoribonucleolytic cleavage by the DROSHA nuclease in a complex with the RNA-binding protein DGCR8 (the Microprocessor complex). The cleavage product is a short hairpin of about 60 to 70 nt called the pre-microRNA (pre-miRNA).
3. Nuclear export by Exportin-5. The resulting pre-miRNA is bound by Exportin-5 in a complex with Ran and GTP. The complex translocates the pre-miRNA through the nuclear pore into the cytoplasm.
4. Cleavage by DICER1. Once in the cytoplasm the pre-miRNA is bound by the RISC loading complex which contains DICER1, an Argonaute protein and either TARBP2 or PRKRA. DICER1 cleaves the pre-miRNA to yield an imperfectly double-stranded miRNA of about 21 to 23 nucleotides. At this stage the double-stranded miRNA has protruding single-stranded 3' ends of 2-3 nt.
5. Incorporation into RNA-Induced Silencing Complex (RISC) and strand selection. The double-stranded miRNA is passed to a Argonaute protein contained in the RISC loading complex. One strand, the passenger strand, will be removed and degraded; the other strand, the guide strand, will be retained and will guide the Argonaute:miRNA complex (RISC) to target mRNAs.
The human genome encodes 4 Argonaute proteins (AGO1 (EIF2C1), AGO2 (EIF2C2), AGO3 (EIF2C3), AGO4 (EIF2C4)), however only AGO2 (EIF2C2) can cleave target mRNAs with perfect or nearly perfect complementarity to the guide miRNA. For complexes that contain AGO2, cleavage of the passenger strand of the double-stranded miRNA accompanies removal of the passenger strand. Complexes containing other Argonautes may use a helicase to remove the passenger strand but this is not fully known. The resulting miRNA-loaded AGO2 is predominantly located in complexes with TARBP2 or PRKRA at the cytosolic face of the rough endoplasmic reticulum. AGO2, TARBP2, and DICER1 are also observed in the nucleus.
Evidence (PubMed): 19477631, 19330724, 15145345, 15372072, 17099701, 23511973, 15944707, 15211354, 21755468, 19165215, 15525708, 8252621, 14744438, 17057362, 15364901, 24388755